Compound–target network
Feifukang ameliorates pulmonary fibrosis by inhibiting JAK-STAT signaling pathway. Hongbo Li, et al. BMC Complement Altern Med. 2018;18:234. PMC6085667, F5

Compound–target network. Circular nodes represent the effective chemical compounds, and rectangle nodes represent the therapeutic target genes

Candidate Homo sapiens genes, from OCR of the figure and alias matching: CHRM5, RXRB, GRIA2, CHRM3, ADH1B, PLA2G4A, F2, CAT, ADRB2, ADH1C, VEGFA, MTOR, HIF1A, CDK2, PTPN1, CYP1A2, TET1, F7, SRC, MAOB, EGFR, MIF, ADH1A, RXRA, NOS3, IFNG, ADRA1A, ALOX5, AKR1B1, PLAT, VCAM1, FASN, ARF5, ATP2A1, CYP1B1, RHOA, NOS2, IL1B, ADAM17, GSTP1, ADRB1, MAOA, BCL2, CHEK1, IL6, PIK3CG, PTPN11, MMP3, PPARG, MPO, NR1H3, MSMO1, ODC1, GJA1, COL1A1, F10, CDK1, SOD1, CTPS2, HGF, TLR7, CALM1, MMP1, LPL, F3, GSTM1, PTGS2, HTR2A, CHRM1, CHRM2, TP53, IFNA1, COL3A1, NQO1, CDC42, IL2, MMP2, NR3C2, GSTM2, RELA, PTGER3, XDH, MAPK1, GSK3B, ADRA1B, CDKN1A, CSF2, ACACA, CYP3A4, PLAU, CTSD, EGF, AKT1, ACHE, RALA, GMPS, MAPK14, CCL2, MGAM, PDE3A, CD40, JUN, ITGAL, CHPF, PIM1, WNT16, CDKN2A, SELE, HSP90AA1, KDR, CTNNB1, THBD, ENPP2, CCL5, TNF, CCNA2, STS, MT-ND1, MAP2K4, CYP2A6, PPARD
Candidate Mus musculus genes, from OCR of the figure and alias matching: Chrm5, Rxrb, Gria2, Chrm3, Pla2g4a, F2, Cat, Adrb2, Vegfa, Mtor, Hif1a, Cdk2, Ptpn1, Cyp1a2, Tet1, F7, Src, Maob, Egfr, Mif, Rxra, Nos3, Ifng, Adra1a, Alox5, Akr1b1, Plat, Vcam1, Fasn, Arf5, Atp2a1, Cyp1b1, Rhoa, Nos2, Il1b, Adam17, Gstp1, Adrb1, Maoa, Bcl2, Chek1, Il6, Pik3cg, Ptpn11, Mmp3, Pparg, Mpo, Nr1h3, Msmo1, Odc1, Gja1, Col1a1, F10, Cdk1, Sod1, Ctps2, Hgf, Tlr7, Calm1, Lpl, F3, Gstm1, Ptgs2, Htr2a, Chrm1, Chrm2, Ifna1, Col3a1, Nqo1, Cdc42, Il2, Mmp2, Nr3c2, Gstm2, Rela, Ptger3, Xdh, Mapk1, Gsk3b, Adra1b, Cdkn1a, Csf2, Acaca, Plau, Ctsd, Egf, Akt1, Ache, Rala, Gmps, Mapk14, Ccl2, Mgam, Pde3a, Cd40, Jun, Itgal, Chpf, Pim1, Wnt16, Cdkn2a, Sele, Hsp90aa1, Kdr, Ctnnb1, Thbd, Enpp2, Ccl5, Tnf, Ccna2, Sts, mt-Nd1, Map2k4, Ppard
